Phytanic Acid
Bos taurus, Comparative Toxicogenomics Database, MeSH D010831

Phytanic Acid binds to protein:
- FABP1 (PMID 10191295)
